NAD(+) biosynthesis in Halalkalibacterium halodurans (strain ATCC BAA-125 / DSM 18197 / FERM 7344 / JCM 9153 / C-125) (Bacillus halodurans)

Class: Cofactor biosynthesis

Sub-pathway: deamido-NAD(+) from nicotinate D-ribonucleotide
Step 1 of 1: Probable nicotinate-nucleotide adenylyltransferase, gene nadD (BH1326), UniProt Q9KD91, EC 2.7.7.18
  nicotinate beta-D-ribonucleotide + ATP + H(+) = deamido-NAD(+) + diphosphate [RHEA:22860]
  Function: Catalyzes the reversible adenylation of nicotinate mononucleotide (NaMN) to nicotinic acid adenine dinucleotide (NaAD).

Sub-pathway: NAD(+) from deamido-NAD(+) (ammonia route)
Step 1 of 1: NH(3)-dependent NAD(+) synthetase, gene nadE (BH2285), UniProt Q9KAK2, EC 6.3.1.5
  deamido-NAD(+) + NH4(+) + ATP = AMP + diphosphate + NAD(+) + H(+) [RHEA:21188]
  Function: Catalyzes the ATP-dependent amidation of deamido-NAD to form NAD. Uses ammonia as a nitrogen source.
  Evidence for the pathway: by sequence model

Sub-pathway: iminoaspartate from L-aspartate (oxidase route)
Step 1 of 1: L-aspartate oxidase, gene nadB (BH1218), UniProt Q9KDJ5, EC 1.4.3.16
  L-aspartate + O2 => iminosuccinate + H2O2 [RHEA:25876]
  Cofactors: FAD
  Location: Cytoplasm
  Evidence for the pathway: by similarity

Sub-pathway: quinolinate from iminoaspartate
Step 1 of 1: Quinolinate synthase, gene nadA (BH1220), UniProt Q9KDJ3, EC 2.5.1.72
  iminosuccinate + dihydroxyacetone phosphate => quinolinate + phosphate + 2 H2O + H(+) [RHEA:25888]
  Cofactors: [4Fe-4S] cluster
  Location: Cytoplasm
  Function: Catalyzes the condensation of iminoaspartate with dihydroxyacetone phosphate to form quinolinate.
  Evidence for the pathway: by sequence model
